Regulation of MITF-M-dependent genes involved in lysosome biogenesis and autophagy

Organism: Homo sapiens
Source: Reactome R-HSA-9857377

Part of: MITF-M-dependent gene expression

MITF regulates biogenesis of organelles such as the lysosome and endosomes through its regulation of components of the V-ATPase that is required for organelle acidification and function (Zhang et al, 2015; Ploper et al, 2015a; reviewed in Ploper et al, 2015b). MITF-dependent targets also contribute to autophagy when cells are stressed for nutrients (Möller et al, 2019). MITF additionally controls expression of the lysosome-resident acid ceramidase ASAH1 that has roles in sphingolipid metabolism and cellular proliferation in melanoma (Leclerc et al, 2019; Realini et al, 2016).
References, PMID: 30705290, 26092939, 26003288, 25605940, 30254208, 26553872

Steps in order:

Reaction 1: MITF-M dimer binds the ASAH1 gene
ASAH1 encodes a lysosomal ceramidase that cleaves sphingolipids into sphingosine and fatty acids. Melanocytes and proliferating melanoma cells have higher levels of ASAH1 than other skin cells and non-melanoma cancer cells, and corresponding lower levels of ceramide (Realini et al, 2016). Ectopic expression of ASAH1 rescues the cell cycle defect associated with MITF depletion in melanoma cells, consistent with a role for MITF and ASAH1 in promoting proliferation (Realini et al, 2016; LeClerc et al, 2019). ASAH1 is a direct target of MITF as assessed by ChIP-seq and reporter assay, and MITF binding at the promoter overlaps with regions of H3K27ac and H3K4me3, associated with active transcription (LeClerc et al, 2019).
MITF-M dimer + ASAH1 gene => MITF-M dimer:ASAH1 gene
Compartment: nucleoplasm
Where:
  MITF-M dimer = complex of 2 MITF-M
  MITF-M dimer:ASAH1 gene = complex of MITF-M dimer, ASAH1 gene
References, PMID: 26553872, 30254208
Next: step 2

Reaction 2: MITF-M-dependent ASAH1 expression
ASAH1 is a ceramidase that cleaves ceramides into sphingosine and free fatty acids. ASAH1 expression is high in melanocytes and melanoma cells and has been implicated in regulation of MITF-M-dependent cellular proliferation (LeClerc et al, 2019; Realini et al, 2016; reviewed in Goding and Arnheiter, 2019). Ectopic expression of ASAH1 rescues the proliferation defect of MITF-depleted melanoma cells, while depletion of ASAH1 decreases cellular proliferation rates and increases cell invasiveness, consistent with the phenotypes seen with MITF (LeClerc et al, 2019).
ASAH1 gene [nucleoplasm] => ASAH1 [lysosomal lumen]
Activators (+): MITF-M dimer:ASAH1 gene [nucleoplasm] (active unit: MITF-M dimer)
Where:
  ASAH1 = complex of ASAH1(22-142), ASAH1(143-395)
References, PMID: 31123060, 30254208, 26553872

Reaction 3: MITF-M binds the promoters of v-ATPase target genes
The v-ATPase is an evolutionarily conserved complex, closely related to the mitochondrial ATP synthase, that consists of 14 subunits organized in two domains. The transmembrane V0 domain forms a pore to allow passage of protons through the membrane while the cytosolic V1 domain uses the energy from ATP hydrolysis to pump protons through the pore (Merkulova et al, 2015; Rujano et al, 2017; reviewed in Eaton et al, 2021). Based on ChIP studies in Drosophila gut cells and human melanoma and melanocyte cells, MITF binds to M-box elements in the promoters of all 14 genes encoding the v-ATPase proteins, as well as to the promoter of the ATP6AP2 gene, encoding an accessory protein required for the assembly and function of the v-ATPase (Zhang et al, 2015; reviewed in Eaton et al, 2021). 10 of these 15 genes show downregulation of expression upon treatment with siRNA against MITF in human melanoma cells (Zhang et al, 2015; Bouche et al, 2016). The v-ATPase complex regulates acidification of organelles including the lysosome and additionally regulates the activation of TORC1 (target of rapamcyin complex 1) in response to amino-acid levels. MITF-dependent regulation of the v-ATPase and, indirectly, of TORC1 activity may contribute to integration of response to nutrients and autophagy (reviewed in Goding and Arnheiter, 2019).
The relationship of MITF family members and TORC1 is not entirely clear. MITF family members have been implicated in both positive and negative regulation of TORC1 activity (reviewed in Martina et al, 2014). TORC1 has also been shown to regulate the nuclear/cytoplasmic ratio of MITF family members through the RAG-mediated recruitment to the lysosome and subsequent TORC1-dependent phosphorylation; MITF-M, however, does not share the conserved N-terminal region that is required for the interaction with RAG GTPases (Martina and Puertollano et al, 2013). Finally, TORC1 has also been shown to be a negative regulator of MITF activity, as TORC1 inhibition results in upregulation of MITF and melanogenic enzymes, an increase in melanin production and melanogenesis (Hah et al, 2012; Ho et al, 2011; reviewed in Martina et al, 2014; Goding and Arnheiter, 2019)
MITF-M dependent v-ATPase target genes + MITF-M dimer => MITF-M dimer:MITF-dependent v-ATPase target genes
Compartment: nucleoplasm
Where:
  MITF-M dependent v-ATPase target genes = any of ATP6V0B gene, ATP6V0C gene, ATP6V0D1 gene, ATP6V0E1 gene, ATP6V1A gene, ATP6V1B2 gene, ATP6V1C1 gene, ATP6V1E1 gene, ATP6V1G1 gene, ATP6V1H gene, ATP6AP2 gene, ATP6V0A1 gene, ATP6V0E2 gene, ATP6V1D gene, ATP6V1F gene
  MITF-M dimer:MITF-dependent v-ATPase target genes = any of MITF-M dimer:ATP6V0B gene, MITF-M dimer:ATP6V0C gene, MITF-M dimer:ATP6V0D1 gene, MITF-M dimer:ATP6V0E1 gene, MITF-M dimer:ATP6V1A gene, MITF-M dimer:ATP6V1B2 gene, MITF-M dimer:ATP6V1C1 gene, MITF-M dimer:ATP6V1E1 gene, MITF-M dimer:ATP6V1G1 gene, MITF-M dimer:ATP6V1H gene, MITF-M dimer:ATP6AP2 gene, MITF-M dimer:ATP6V0A1 gene, MITF-M dimer:ATP6V0E2 gene, MITF-M dimer:ATP6V1D gene, MITF-M dimer:ATP6V1F gene
  MITF-M dimer:ATP6V0B gene = complex of ATP6V0B gene, MITF-M dimer
  MITF-M dimer:ATP6V0C gene = complex of ATP6V0C gene, MITF-M dimer
  MITF-M dimer:ATP6V0D1 gene = complex of MITF-M dimer, ATP6V0D1 gene
  MITF-M dimer:ATP6V0E1 gene = complex of MITF-M dimer, ATP6V0E1 gene
  MITF-M dimer:ATP6V1A gene = complex of ATP6V1A gene, MITF-M dimer
  MITF-M dimer:ATP6V1B2 gene = complex of MITF-M dimer, ATP6V1B2 gene
  MITF-M dimer:ATP6V1C1 gene = complex of MITF-M dimer, ATP6V1C1 gene
  MITF-M dimer:ATP6V1E1 gene = complex of MITF-M dimer, ATP6V1E1 gene
  MITF-M dimer:ATP6V1G1 gene = complex of MITF-M dimer, ATP6V1G1 gene
  MITF-M dimer:ATP6V1H gene = complex of MITF-M dimer, ATP6V1H gene
  MITF-M dimer:ATP6AP2 gene = complex of ATP6AP2 gene, MITF-M dimer
  MITF-M dimer:ATP6V0A1 gene = complex of MITF-M dimer, ATP6V0A1 gene
  MITF-M dimer:ATP6V0E2 gene = complex of ATP6V0E2 gene, MITF-M dimer
  MITF-M dimer:ATP6V1D gene = complex of MITF-M dimer, ATP6V1D gene
  MITF-M dimer:ATP6V1F gene = complex of MITF-M dimer, ATP6V1F gene
References, PMID: 26761346, 26442671, 23401004, 24477476, 31123060, 26092939, 21317285, 29127204, 33326313, 22577264
Follows, from another pathway: MITF dimerizes (in Transcriptional and post-translational regulation of MITF-M expression and activity)
Next: step 5, step 4, step 7, step 13, step 10, step 6, step 11, step 9, step 12, step 8

Reaction 4: MITF-M-dependent ATP6V0D1 gene expression
MITF has been implicated in the regulation of expression of many components of the v-ATPase, including the transmembrane component ATP6V0D1 (Zhang et al, 2015). The v-ATPase is responsible for acidification of organelles such as the lysosome and the endosome. The lysosome is also a site of regulation of TORC1 (target of rapamycin complex 1) that promotes global protein synthesis. MITF-family members and TORC1 play varied but interconnected roles in the sensing and response to nutrient levels, with MITF either positively or negatively regulating TORC activity depending on context (reviewed in Martina et al, 2014), and TORC1 and RAG GTPases have been shown to regulate the localization of some MITF family members (Martina and Puertollano, 2019). MITF has also been implicated as a regulator in a subset of genes associated with autophagy and lysosome biogenesis (Ploper et al, 2015; Moller et al, 2019; reviewed in Ploper and Robertis, 2015; Goding and Arnheiter, 2019).
ATP6V0D1 gene [nucleoplasm] => ATP6V0D1 [lysosomal membrane]
Activators (+): MITF-M dimer:ATP6V0D1 gene [nucleoplasm] (active unit: MITF-M dimer)
References, PMID: 23401004, 30705290, 24477476, 31123060, 26092939, 26003288, 25605940

Reaction 5: MITF-M-dependent ATP6V1C1 gene expression
MITF has been implicated in the regulation of expression of many components of the v-ATPase, including the cytosolic component ATP6V1C1 (Zhang et al, 2015). The v-ATPase is responsible for acidification of organelles such as the lysosome and the endosome. The lysosome is also a site of regulation of TORC1 (target of rapamycin complex 1) that promotes global protein synthesis. MITF-family members and TORC1 play varied but interconnected roles in the sensing and response to nutrient levels, with MITF either positively or negatively regulating TORC activity depending on context (reviewed in Martina et al, 2014), and TORC1 and RAG GTPases have been shown to regulate the localization of some MITF family members (Martina and Puertollano, 2019). MITF has also been implicated as a regulator in a subset of genes associated with autophagy and lysosome biogenesis (Ploper et al, 2015; Moller et al, 2019; reviewed in Ploper and Robertis, 2015; Goding and Arnheiter, 2019).
ATP6V1C1 gene [nucleoplasm] => ATP6V1C1 [cytosol]
Activators (+): MITF-M dimer:ATP6V1C1 gene [nucleoplasm] (active unit: MITF-M dimer)
References, PMID: 23401004, 30705290, 24477476, 31123060, 26092939, 26003288, 25605940

Reaction 6: MITF-M-dependent ATP6V0C gene expression
MITF has been implicated in the regulation of expression of many components of the v-ATPase, including the transmembrane component ATP6V0C (Zhang et al, 2015). The v-ATPase is responsible for acidification of organelles such as the lysosome and the endosome. The lysosome is also a site of regulation of TORC1 (target of rapamycin complex 1) that promotes global protein synthesis. MITF-family members and TORC1 play varied but interconnected roles in the sensing and response to nutrient levels, with MITF either positively or negatively regulating TORC activity depending on context (reviewed in Martina et al, 2014), and TORC1 and RAG GTPases have been shown to regulate the localization of some MITF family members (Martina and Puertollano, 2019). MITF has also been implicated as a regulator in a subset of genes associated with autophagy and lysosome biogenesis (Ploper et al, 2015; Moller et al, 2019; reviewed in Ploper and Robertis, 2015; Goding and Arnheiter, 2019).
ATP6V0C gene [nucleoplasm] => ATP6V0C [lysosomal membrane]
Activators (+): MITF-M dimer:ATP6V0C gene [nucleoplasm] (active unit: MITF-M dimer)
References, PMID: 23401004, 30705290, 24477476, 31123060, 26092939, 26003288, 25605940

Reaction 7: MITF-M-dependent ATP6V1E1 gene expression
MITF has been implicated in the regulation of expression of many components of the v-ATPase, including the cytosolic component ATP6V1E1 (Zhang et al, 2015). The v-ATPase is responsible for acidification of organelles such as the lysosome and the endosome. The lysosome is also a site of regulation of TORC1 (target of rapamycin complex 1) that promotes global protein synthesis. MITF-family members and TORC1 play varied but interconnected roles in the sensing and response to nutrient levels, with MITF either positively or negatively regulating TORC activity depending on context (reviewed in Martina et al, 2014), and TORC1 and RAG GTPases have been shown to regulate the localization of some MITF family members (Martina and Puertollano, 2019). MITF has also been implicated as a regulator in a subset of genes associated with autophagy and lysosome biogenesis (Ploper et al, 2015; Moller et al, 2019; reviewed in Ploper and Robertis, 2015; Goding and Arnheiter, 2019).
ATP6V1E1 gene [nucleoplasm] => ATP6V1E1 [cytosol]
Activators (+): MITF-M dimer:ATP6V1E1 gene [nucleoplasm] (active unit: MITF-M dimer)
References, PMID: 23401004, 30705290, 24477476, 31123060, 26092939, 26003288, 25605940

Reaction 8: MITF-M-dependent ATP6V1G1gene expression
MITF has been implicated in the regulation of expression of many components of the v-ATPase, including the cytosolic component ATP6V1G1 (Zhang et al, 2015). The v-ATPase is responsible for acidification of organelles such as the lysosome and the endosome. The lysosome is also a site of regulation of TORC1 (target of rapamycin complex 1) that promotes global protein synthesis. MITF-family members and TORC1 play varied but interconnected roles in the sensing and response to nutrient levels, with MITF either positively or negatively regulating TORC activity depending on context (reviewed in Martina et al, 2014), and TORC1 and RAG GTPases have been shown to regulate the localization of some MITF family members (Martina and Puertollano, 2019). MITF has also been implicated as a regulator in a subset of genes associated with autophagy and lysosome biogenesis (Ploper et al, 2015; Moller et al, 2019; reviewed in Ploper and Robertis, 2015; Goding and Arnheiter, 2019).
ATP6V1G1 gene [nucleoplasm] => ATP6V1G1 [cytosol]
Activators (+): MITF-M dimer:ATP6V1G1 gene [nucleoplasm] (active unit: MITF-M dimer)
References, PMID: 23401004, 30705290, 24477476, 31123060, 26092939, 26003288, 25605940

Reaction 9: MITF-M-dependent ATP6V1A gene expression
MITF has been implicated in the regulation of expression of many components of the v-ATPase, including the cytosolic component ATP6V1A (Zhang et al, 2015). The v-ATPase is responsible for acidification of organelles such as the lysosome and the endosome. The lysosome is also a site of regulation of TORC1 (target of rapamycin complex 1) that promotes global protein synthesis. MITF-family members and TORC1 play varied but interconnected roles in the sensing and response to nutrient levels, with MITF either positively or negatively regulating TORC activity depending on context (reviewed in Martina et al, 2014), and TORC1 and RAG GTPases have been shown to regulate the localization of some MITF family members (Martina and Puertollano, 2019). MITF has also been implicated as a regulator in a subset of genes associated with autophagy and lysosome biogenesis (Ploper et al, 2015; Moller et al, 2019; reviewed in Ploper and Robertis, 2015; Goding and Arnheiter, 2019).
ATP6V1A gene [nucleoplasm] => ATP6V1A [cytosol]
Activators (+): MITF-M dimer:ATP6V1A gene [nucleoplasm] (active unit: MITF-M dimer)
References, PMID: 23401004, 30705290, 24477476, 31123060, 26092939, 26003288, 25605940

Reaction 10: MITF-M-dependent ATP6V1H gene expression
MITF has been implicated in the regulation of expression of many components of the v-ATPase, including the cytosollic component ATP6V1H (Zhang et al, 2015). The v-ATPase is responsible for acidification of organelles such as the lysosome and the endosome. The lysosome is also a site of regulation of TORC1 (target of rapamycin complex 1) that promotes global protein synthesis. MITF-family members and TORC1 play varied but interconnected roles in the sensing and response to nutrient levels, with MITF either positively or negatively regulating TORC activity depending on context (reviewed in Martina et al, 2014), and TORC1 and RAG GTPases have been shown to regulate the localization of some MITF family members (Martina and Puertollano, 2019). MITF has also been implicated as a regulator in a subset of genes associated with autophagy and lysosome biogenesis (Ploper et al, 2015; Moller et al, 2019; reviewed in Ploper and Robertis, 2015; Goding and Arnheiter, 2019).
ATP6V1H gene [nucleoplasm] => ATP6V1H [cytosol]
Activators (+): MITF-M dimer:ATP6V1H gene [nucleoplasm] (active unit: MITF-M dimer)
References, PMID: 23401004, 30705290, 24477476, 31123060, 26092939, 26003288, 25605940

Reaction 11: MITF-M-dependent ATP6V1B2 gene expression
MITF has been implicated in the regulation of expression of many components of the v-ATPase, including the cytosolic component ATP6V1B2 (Zhang et al, 2015). The v-ATPase is responsible for acidification of organelles such as the lysosome and the endosome. The lysosome is also a site of regulation of TORC1 (target of rapamycin complex 1) that promotes global protein synthesis. MITF-family members and TORC1 play varied but interconnected roles in the sensing and response to nutrient levels, with MITF either positively or negatively regulating TORC activity depending on context (reviewed in Martina et al, 2014), and TORC1 and RAG GTPases have been shown to regulate the localization of some MITF family members (Martina and Puertollano, 2019). MITF has also been implicated as a regulator in a subset of genes associated with autophagy and lysosome biogenesis (Ploper et al, 2015; Moller et al, 2019; reviewed in Ploper and Robertis, 2015; Goding and Arnheiter, 2019).
ATP6V1B2 gene [nucleoplasm] => ATP6V1B2 [cytosol]
Activators (+): MITF-M dimer:ATP6V1B2 gene [nucleoplasm] (active unit: MITF-M dimer)
References, PMID: 23401004, 30705290, 24477476, 31123060, 26092939, 26003288, 25605940

Reaction 12: MITF-M-dependent ATP6V0B gene expression
MITF has been implicated in the regulation of expression of many components of the v-ATPase, including the transmembrane component ATP6V0B (Zhang et al, 2015). The v-ATPase is responsible for acidification of organelles such as the lysosome and the endosome. The lysosome is also a site of regulation of TORC1 (target of rapamycin complex 1) that promotes global protein synthesis. MITF-family members and TORC1 play varied but interconnected roles in the sensing and response to nutrient levels, with MITF either positively or negatively regulating TORC activity depending on context (reviewed in Martina et al, 2014), and TORC1 and RAG GTPases have been shown to regulate the localization of some MITF family members (Martina and Puertollano, 2019). MITF has also been implicated as a regulator in a subset of genes associated with autophagy and lysosome biogenesis (Ploper et al, 2015; Moller et al, 2019; reviewed in Ploper and Robertis, 2015; Goding and Arnheiter, 2019).
ATP6V0B gene [nucleoplasm] => ATP6V0B [lysosomal membrane]
Activators (+): MITF-M dimer:ATP6V0B gene [nucleoplasm] (active unit: MITF-M dimer)
References, PMID: 23401004, 30705290, 24477476, 31123060, 26092939, 26003288, 25605940

Reaction 13: MITF-M-dependent ATP6V0E1 gene expression
MITF has been implicated in the regulation of expression of many components of the v-ATPase, including the transmembrane component ATP6V0E1 (Zhang et al, 2015). The v-ATPase is responsible for acidification of organelles such as the lysosome and the endosome. The lysosome is also a site of regulation of TORC1 (target of rapamycin complex 1) that promotes global protein synthesis. MITF-family members and TORC1 play varied but interconnected roles in the sensing and response to nutrient levels, with MITF either positively or negatively regulating TORC activity depending on context (reviewed in Martina et al, 2014), and TORC1 and RAG GTPases have been shown to regulate the localization of some MITF family members (Martina and Puertollano, 2019). MITF has also been implicated as a regulator in a subset of genes associated with autophagy and lysosome biogenesis (Ploper et al, 2015; Moller et al, 2019; reviewed in Ploper and Robertis, 2015; Goding and Arnheiter, 2019).
ATP6V0E1 gene [nucleoplasm] => ATP6V0E1(1-81) [lysosomal membrane]
Activators (+): MITF-M dimer:ATP6V0E1 gene [nucleoplasm] (active unit: MITF-M dimer)
References, PMID: 23401004, 30705290, 24477476, 31123060, 26092939, 26003288, 25605940

Members (17): ASAH1, ATP6AP2, ATP6V0A1, ATP6V0B, ATP6V0C, ATP6V0D1, ATP6V0E1, ATP6V0E2, ATP6V1A, ATP6V1B2, ATP6V1C1, ATP6V1D, ATP6V1E1, ATP6V1F, ATP6V1G1, ATP6V1H, MITF